dUTP (Homo sapiens): relations recorded in Recon X
Pathway Commons derived these pairs by rule from the database's reactions. Any PMIDs belong to those reactions, and may not test the pair.

dUTP is produced from UTP(4-) [PMID 6121703, 6997299, 8074691, 8483833]; cytidine 5'-monophosphate(2-) [PMID 9923963, 11306702]; dUDP(3-) [PMID 64250, 7050910, 9099850, 9923963, 11306702, 11494055]; thioredoxin dithiol [PMID 6121703, 6997299, 8074691, 8483833]; uridine 5'-monophosphate(2-) [PMID 64250, 9923963, 11306702, 11494055].
dUTP is used to produce ATP(4-) [PMID 7050910, 9099850]; UTP(4-) [PMID 6121703, 6997299, 8074691, 8483833]; cytidine 5'-monophosphate(2-) [PMID 9923963, 11306702]; dUDP(3-) [PMID 64250, 7050910, 9099850, 9923963, 11306702, 11494055]; dUMP(2-) [PMID 8631816, 9070952, 12799180]; thioredoxin dithiol [PMID 6121703, 6997299, 8074691, 8483833]; uridine 5'-monophosphate(2-) [PMID 64250, 9923963, 11306702, 11494055].
dUTP reacts with ADP [PMID 7050910, 9099850]; cytidine [PMID 9923963, 11306702]; thioredoxin disulfide [PMID 6121703, 6997299, 8074691, 8483833]; uridine [PMID 64250, 9923963, 11306702, 11494055].